superpathway of hexuronide and hexuronate degradation

Organism: Escherichia coli K-12 MG1655
Source: EcoCyc 27.1

Reaction steps:
[β-D-glucuronide and D-glucuronate degradation]
1. H2O + a β-D-glucuronoside => D-glucopyranuronate + an alcohol (EC 3.2.1.31; BETA-GLUCURONID-RXN)
   enzyme: β-D-glucuronidase, encoded by uidA (b1617); Km a β-D-glucuronoside 52 µM, a β-D-glucuronoside 80 µM; kcat a β-D-glucuronoside 162 /s; evidence: experimental, PMID 4607717, 6276362, 3534890, 3105604, 11388802, 4970455, 21051639, 23690068, 24684619. Note: Initial purification and characterization was reported for the enzyme from an E. coli strain isolated from a patient with cystitis [PMID 13271452].  Many assays of an E. coli enzyme (e.g. [PMID 337970, 6711814, 22535688]) were performed with commercial preparations obtained from Sigma Chemical Co.  The reported Km was measured with the artificial substrate PNPG (para-nitrophenyl-β-D-glucuronide) [PMID 11388802].
2. D-glucopyranuronate <=> aldehydo-D-glucuronate (RXN-14693; spontaneous)
3. aldehydo-D-glucuronate <=> D-fructuronate (EC 5.3.1.12; GLUCUROISOM-RXN)
   enzyme: D-glucuronate isomerase, encoded by uxaC (b3092); cofactors: Zn2+; inhibited by Zn2+, p-chloromercuribenzoate, o-phenanthroline, 2-mercaptoethanol, NaCN, Cu2+, EDTA, L-cysteine; Km aldehydo-D-glucuronate 290 µM; evidence: experimental, PMID 15358357, 4594308, 13794771. Note: The equilibrium of the reversible reaction depends on the buffer conditions; in phosphate buffer, it lies at about 45% fructuronate [PMID 13794771].
[D-fructuronate degradation]
4. D-fructuronate + H+ + NADH <=> NAD+ + D-mannonate (EC 1.1.1.57; MANNONOXIDOREDUCT-RXN)
   enzyme: D-mannonate oxidoreductase, encoded by uxuB (b4323); activated by Mg2+, Mn2+, Zn2+, Ca2+; inhibited by p-chloromercuribenzoate (noncompetitive), NAD+ (competitive), ATP (competitive); Km D-fructuronate 1000 µM, D-mannonate 1700 µM, D-mannonate 1800 µM, NADH 30 µM, D-mannonate 780 µM, NAD+ 200 µM, D-fructuronate 500 µM; evidence: experimental, PMID 14401695, 4402996, 4351435, 195622, 15358357. Note: The optimal pH for fructuronate reduction is 6.3, while the optimal pH for the reverse reaction, oxidation of mannonate, is 8.4. NADPH can substitute for NADH; the Km is 700 µM [PMID 4402996].
5. D-mannonate => H2O + 2-dehydro-3-deoxy-D-gluconate (EC 4.2.1.8; MANNONDEHYDRAT-RXN)
   enzyme: D-mannonate dehydratase, encoded by uxuA (b4322); activated by D-galacturonate, D-tagaturonate, Fe2+, D-glucuronate, D-altronate, Mn2+; inhibited by D-sorbitol (competitive), D-mannitol (competitive), glucuronamide (noncompetitive), mannonic amide (noncompetitive), D-gluconate (competitive), o-phenanthroline, p-chloromercuribenzoate; Km D-mannonate 20000 µM, D-mannonate 4790 µM; evidence: experimental, PMID 4581499, 3038546, 6759855, 22796868. Note: Inactivation of the enzyme by p-chloromercuribenzoate was reported by [PMID 4581499], but no inhibition was seen by [PMID 3038546].  The enzyme was first partially purified from E. coli W [PMID 13831814].
6. 2-dehydro-3-deoxy-D-gluconate + ATP => H+ + 2-dehydro-3-deoxy-D-gluconate 6-phosphate + ADP (EC 2.7.1.178, 2.7.1.45; DEOXYGLUCONOKIN-RXN)
   enzyme: 2-dehydro-3-deoxygluconokinase, encoded by kdgK (b3526); cofactors: Mn2+; Km 2-dehydro-3-deoxy-D-gluconate 1000 µM; evidence: experimental, PMID 13813474, 4944816. Note: Although the enzyme is most active with Mn2+ as a cofactor, it can also operate with Mg2+ or Co2+ [PMID 13813474, 4944816].
7. 2-dehydro-3-deoxy-D-gluconate 6-phosphate => D-glyceraldehyde 3-phosphate + pyruvate (EC 4.1.2.55, 4.1.2.14; KDPGALDOL-RXN)
   enzyme: 2-keto-3-deoxygluconate 6-phosphate aldolase, encoded by eda (b1850); inhibited by D-glyceraldehyde 3-phosphate (competitive), D-gluconate 6-phosphate (competitive); Km 2-dehydro-3-deoxy-D-gluconate 6-phosphate 350 µM; kcat 2-dehydro-3-deoxy-D-gluconate 6-phosphate 283.8 /s; evidence: experimental, PMID 11094340, 4936448. Note: Physiologically, the KDPG aldolase activity of KHG/KDPG aldolase proceeds in the aldol cleavage direction of the pathways shown here. KDPG is a toxic metabolite [PMID 9503620]. In vitro, KDPG aldolase catalyzes a reversible reaction (aldol cleavage/aldol condensation). In the aldol condensation direction, KDPG aldolase activity is highly specific for aldehyde substrates with a D-configuration at C2 [PMID 11094340].
[D-galacturonate degradation I]
8. aldehydo-D-galacturonate <=> D-tagaturonate (EC 5.3.1.12; GALACTUROISOM-RXN)
   enzyme: D-galacturonate isomerase, encoded by uxaC (b3092); inhibited by p-chloromercuribenzoate, o-phenanthroline, NaCN, L-cysteine, Cu2+, Zn2+, EDTA, 2-mercaptoethanol; Km aldehydo-D-galacturonate 1650 µM, D-tagaturonate 750 µM; evidence: experimental, PMID 13794771, 4594308, 13628636. Note: The equilibrium of the reversible reaction depends on the buffer conditions; in borate buffer, it lies at about 60% tagaturonate [PMID 13628636].
9. H+ + NADH + D-tagaturonate <=> NAD+ + D-altronate (EC 1.1.1.58; ALTRO-OXIDOREDUCT-RXN)
   enzyme: tagaturonate reductase, encoded by uxaB (b1521); inhibited by D-fructuronate (noncompetitive), D-mannonate (noncompetitive), p-chloromercuribenzoate, D-fructuronate (competitive), D-mannonate (competitive); Km NADPH 400 µM, D-altronate 90 µM, NAD+ 88 µM, NAD+ 110 µM, NADH 60 µM, D-tagaturonate 350 µM, NADH 85 µM, D-tagaturonate 670 µM, NAD+ 75 µM, D-altronate 53 µM; evidence: experimental, PMID 6755169, 4564054, 4351434, 6296052, 4402917. Note: NADPH can substitute for NADH at ~10% efficiency, but only in the direction of D-tagaturonate reduction [PMID 6755169].  The enzyme described in [PMID 14401695] was purified from E. coli ATCC 9637.
10. D-altronate => H2O + 2-dehydro-3-deoxy-D-gluconate (EC 4.2.1.7; ALTRODEHYDRAT-RXN)
   enzyme: D-altronate dehydratase, encoded by uxaA (b3091); activated by Fe2+, Mn2+; inhibited by D-arabinonate (competitive); Km D-altronate 800 µM; evidence: experimental, PMID 13831814, 6759855, 3038546, 6450743. Note: Higher concentrations of Mn2+ can substitute for Fe2+ to activate the enzyme [PMID 3038546].

Genes (8): uidA, uxaC, uxuB, uxuA, kdgK, eda, uxaB, uxaA

Identifier: GALACT-GLUCUROCAT-PWY
Synonyms: galacturonate and glucuronate catabolism; superpathway of galacturonate and glucuronate degradation
Sub-pathways: D-galacturonate degradation I; superpathway of β-D-glucuronosides degradation
Linked pathways: 2-dehydro-3-deoxy-D-gluconate 6-phosphate -> Entner-Doudoroff shunt
